levistolide A
organism not stated, Comparative Toxicogenomics Database, MeSH C523615

Levistolide A results in decreased susceptibility to protein:
- PDGFB (PMID 17520522)

Interactions in context:
- [levistolide A co-treated with PDGFB protein] results in decreased phosphorylation of AKT1 protein (PMID 17520522)
- [levistolide A co-treated with PDGFB protein] results in decreased expression of BCL2 protein (PMID 17520522)
- levistolide A inhibits the reaction [PDGFB protein results in increased expression of CCNB1 protein] (PMID 17520522)
- levistolide A inhibits the reaction [PDGFB protein results in increased expression of CCND1 protein] (PMID 17520522)
- levistolide A inhibits the reaction [PDGFB protein results in increased expression of CCND2 protein] (PMID 17520522)
- [levistolide A co-treated with PDGFB protein] results in increased phosphorylation of MAPK8 protein (PMID 17520522)
